Osteoclast differentiation and bone resorption by Rho GTPases
Modulation of osteoclast differentiation and bone resorption by Rho GTPases. Heiani Touaitahuata, et al. Small GTPases. 2014;5:e28119. PMC4114643

Figure 2. Implication of Rho GTPases in osteoclastogenesis. Hematopoietic stem cells differentiation into osteoclasts takes place through several steps controlled by keys factors. PU.1 induces the expression of c-Fms in hematopoietic stem cells of the myeloid lineage (A). M-CSF secreted by osteoblastic cells allows to the induction of myeloid stem cell into the monocyte lineage. The interaction between M-CSF and c-Fms leads to the activation of Cdc42 and the PI3K/Akt axis resulting in the proliferation of these cells (B). M-CSF/c-Fms binding is also responsible for the presence of RANK at their surface (B). RANKL secreted by osteocytes leads to the commitment of monocyte stem cells into osteoclast precursors. RANKL binding to RANK is followed by TRAF6 recruitment and activation of Rac1-dependent TAK1 pathway leading to NFκB nuclear translocation into the nucleus. NFκB and NFATc2 are then able to initiate the expression of the master regulator of osteoclastogenesis, NFATc1 (C). By unknown mechanisms, Cdc42 also regulates NFATc1 expression (C). RANKL and costimulatory signals, from DAP12 and FCγR, lead to sustained intracellular calcium influx that activates NFATc1. It is in part dependent on Rac1-mediated ROS production and PLCγ stimulation (D). Then, NFATc1 in cooperation with other transcription factors allows to the expression of osteoclast-specific target genes involved in precursor fusion (D). This process is dependent on precursor migration and contact, which implicate Rac1, Rac2, Cdc42, and RhoU through different signaling pathways (E). In multinucleated cells, NFATc1 associates with co-activators to induce the expression of osteoclast-specific target genes involved in osteoclast maturation and function (F).

Possible Homo sapiens genes, matched automatically to the figure's text: CDC42, RAC2, RHOU, NFATC2, SBDS, TRAF6, NFATC1, ME2, RAC1
